Bacillus subtilis 168: enzymatic reactions outside pathways, EC 2.6

Source: BsubCyc

Reactions:
- 4-aminobutanoate + pyruvate <=> succinate semialdehyde + L-alanine (EC 2.6.1.96; RXN-6902)
   enzyme: 4-aminobutyrate aminotransferase, encoded by gabT (BSU03900)
- 5-aminopentanoate + 2-oxoglutarate <=> L-glutamate + glutarate semialdehyde (EC 2.6.1.48; VAGL-RXN)
   enzyme: putative aminovalerate aminotransferase, encoded by yodT (BSU19740)
- L-ornithine + a 2-oxo carboxylate <=> a proteinogenic amino acid + L-glutamate-5-semialdehyde (EC 2.6.1.13; ORNITHINE--OXO-ACID-AMINOTRANSFERASE-RXN)
   enzyme: ornithine aminotransferase, encoded by rocD (BSU40340)
- L-phenylalanine + 2-oxoglutarate <=> 2-oxo-3-phenylpropanoate + L-glutamate (EC 2.6.1.1; RXN-10814)
   enzyme: putative aspartate aminotransferase, encoded by aspB (BSU22370)
- 2-oxoglutarate + β-alanine <=> L-glutamate + malonate semialdehyde (EC 2.6.1.19; RXN-2901)
   enzyme: 4-aminobutyrate aminotransferase, encoded by gabT (BSU03900)
- 2-oxoglutarate + D-alanine <=> D-glutamate + pyruvate (EC 2.6.1.21; D-ALANINE-AMINOTRANSFERASE-RXN)
   enzyme: D-alanine aminotransferase, encoded by dat (BSU09670)
- 2-oxo-3-hydroxy-4-phosphobutanoate + L-glutamate <=> 4-phospho-hydroxy-L-threonine + 2-oxoglutarate (EC 2.6.1.52; PSERTRANSAMPYR-RXN)
   enzyme: phosphoserine aminotransferase, encoded by serC (BSU10020)
